MNXR170026: reaction in the MetaNetX namespace

Reaction: H(+) + N-carbamoyl-L-methionine = L-5-[2-(methysulfanyl)ethyl]hydantoin + H2O
Mass and charge balanced.
Compounds:
- H(+) (MNXM1; mnx:PROTON), H, charge 1, SMILES [H+]
- N-carbamoyl-L-methionine (MNXM745166; chebi:137116), C6H11N2O3S, charge -1, SMILES CSCC[C@H](NC(N)=O)C(=O)[O-]
- L-5-[2-(methysulfanyl)ethyl]hydantoin (MNXM745167; chebi:137117), C6H10N2O2S, charge 0, SMILES CSCC[C@@H]1NC(=O)NC1=O
- H2O (WATER; mnx:WATER), H2O, charge 0, SMILES [H]O[H]

The same reaction in each source database:
- Rhea 53292: L-5-[2-(methysulfanyl)ethyl]hydantoin + H2O = N-carbamoyl-L-methionine + H(+)
